PbsE, Arginase (MITE MITE0000330; uniprot UPI000F631A9A, genpept RRN73829.1)

Cofactors: Mn
Deguanidination of arginine residue of dihydroxylated PbsA3

Reaction 1: other. Deguanidination of R9 of dihydroxylated PbsA3
  CC[C@H](C)[C@H](NC(=O)[C@@H](NC(=O)[C@H](CCC(=O)O)NC(=O)[C@H](CC(C)C)NC(=O)[C@H](CC(N)=O)NC(=O)[C@H](CCC(=O)O)NC(=O)[C@@H](NC(=O)[C@H](CC(C)C)NC(=O)[C@H](CCCCN)NC(=O)[C@H](CCC(=O)O)NC(=O)[C@H](C)NC(=O)[C@H](CCC(=O)O)NC(=O)[C@@H](NC(=O)[C@H](CCCCN)NC(=O)[C@H](CCC(=O)O)NC(=O)[C@@H](NC(=O)[C@H](CCC(N)=O)NC(=O)[C@H](CCCCN)NC(=O)[C@@H](NC(=O)[C@@H](N)CCSC)[C@@H](C)O)C(C)C)[C@@H](C)O)C(C)C)C(C)C)C(=O)N[C@@H](CCC(=O)O)C(=O)N[C@@H](C)C(=O)N[C@@H](CCCCN)C(=O)N[C@@H](CCC(=O)O)C(=O)N[C@@H](CC(C)C)C(=O)N[C@@H](CCC(=O)O)C(=O)N[C@H](C(=O)NCC(=O)N[C@@H](CO)C(=O)N[C@@H](C)C(=O)N[C@@H](Cc1ccccc1)C(=O)N[C@@H](Cc1c[nH]cn1)C(=O)N[C@@H](C)C(=O)N[C@@H](Cc1ccccc1O)C(=O)N[C@@H](CCCNC(=N)N)C(=O)N[C@@H](Cc1ccccc1O)C(=O)N[C@@H](CC(N)=O)C(=O)N[C@H](C(=O)N[C@@H](CO)C(=O)N[C@@H](CC(=O)O)C(=O)N[C@H](C(=O)N[C@@H](CCC(=O)O)C(=O)N[C@@H](CCCCN)C(=O)O)[C@@H](C)O)[C@@H](C)O)C(C)C => CC[C@H](C)[C@H](NC(=O)[C@@H](NC(=O)[C@H](CCC(=O)O)NC(=O)[C@H](CC(C)C)NC(=O)[C@H](CC(N)=O)NC(=O)[C@H](CCC(=O)O)NC(=O)[C@@H](NC(=O)[C@H](CC(C)C)NC(=O)[C@H](CCCCN)NC(=O)[C@H](CCC(=O)O)NC(=O)[C@H](C)NC(=O)[C@H](CCC(=O)O)NC(=O)[C@@H](NC(=O)[C@H](CCCCN)NC(=O)[C@H](CCC(=O)O)NC(=O)[C@@H](NC(=O)[C@H](CCC(N)=O)NC(=O)[C@H](CCCCN)NC(=O)[C@@H](NC(=O)[C@@H](N)CCSC)[C@@H](C)O)C(C)C)[C@@H](C)O)C(C)C)C(C)C)C(=O)N[C@@H](CCC(=O)O)C(=O)N[C@@H](C)C(=O)N[C@@H](CCCCN)C(=O)N[C@@H](CCC(=O)O)C(=O)N[C@@H](CC(C)C)C(=O)N[C@@H](CCC(=O)O)C(=O)N[C@H](C(=O)NCC(=O)N[C@@H](CO)C(=O)N[C@@H](C)C(=O)N[C@@H](Cc1ccccc1)C(=O)N[C@@H](Cc1c[nH]cn1)C(=O)N[C@@H](C)C(=O)N[C@@H](Cc1ccccc1O)C(=O)N[C@@H](CCCN)C(=O)N[C@@H](Cc1ccccc1O)C(=O)N[C@@H](CC(N)=O)C(=O)N[C@H](C(=O)N[C@@H](CO)C(=O)N[C@@H](CC(=O)O)C(=O)N[C@H](C(=O)N[C@@H](CCC(=O)O)C(=O)N[C@@H](CCCCN)C(=O)O)[C@@H](C)O)[C@@H](C)O)C(C)C (Deguanidination of R9 of dihydroxylated PbsA3) [intermediate]
  reaction SMARTS: [#6:1]-[#6:2]-[#6@@:3](-[#6@@:5](\[#6:160](-[#7:162]/[#6@:163](-[#6:169](-[#7:171]-[#6@:172](-[#6:174](-[#7:176]/[#6@:177](-[#6:183](-[#7:185]\[#6@:186](-[#6:192](-[#7:194]/[#6@:195](-[#6:200](-[#7:202]\[#6@:203](-[#6:209](-[#7:211]/[#6@@:212](-[#6:344](-[#6:346])-[#6:345])-[#6:213](-[#7:215]-[#6:216]-[#6:217](-[#7:219]/[#6@:220](-[#6:223](-[#7:225]-[#6@:226](-[#6:228](-[#7:230]\[#6@:231](-[#6:239](-[#7:241]\[#6@:242](-[#6:249](-[#7:251]-[#6@:252](-[#6:254](-[#7:256]\[#6@:257](-[#6:265](-[#7:267]/[#6@:268](-[#6:276](-[#7:278]\[#6@:279](-[#6:287](-[#7:289]/[#6@:290](-[#6:295](-[#7:297]\[#6@@:298](-[#6@:341](-[#8:343])\[#6:342])-[#6:299](-[#7:301]/[#6@:302](-[#6:305](-[#7:307]\[#6@:308](-[#6:313](-[#7:315]/[#6@@:316](-[#6@:338](-[#8:340])/[#6:339])-[#6:317](-[#7:319]\[#6@:320](-[#6:326](-[#7:328]/[#6@:329](-[#6:335](-[#8:337])=[#8:336])-[#6:330]-[#6:331]-[#6:332]-[#6:333]-[#7:334])=[#8:327])-[#6:321]-[#6:322]-[#6:323](-[#8:325])=[#8:324])=[#8:318])=[#8:314])-[#6:309]-[#6:310](-[#8:312])=[#8:311])=[#8:306])-[#6:303]-[#8:304])=[#8:300])=[#8:296])-[#6:291]-[#6:292](=[#8:294])-[#7:293])=[#8:288])-[#6:280]-[#6:281]1:[#6:286]:[#6:285]:[#6:284]:[#6:283]:[#6:282]:1-[#8:347])=[#8:277])-[#6:269]-[#6:270]-[#6:271]-[#7:272]-[#6:273](-[#7:275])=[#7:274])=[#8:266])-[#6:258]-[#6:259]1:[#6:264]:[#6:263]:[#6:262]:[#6:261]:[#6:260]:1-[#8:348])=[#8:255])/[#6:253])=[#8:250])-[#6:243]-[#6:244]1:[#7:248]:[#6:247]:[#7:246;h1]:[#6:245]:1)=[#8:240])-[#6:232]-[#6:233]1:[#6:238]:[#6:237]:[#6:236]:[#6:235]:[#6:234]:1)=[#8:229])\[#6:227])=[#8:224])-[#6:221]-[#8:222])=[#8:218])=[#8:214])=[#8:210])-[#6:204]-[#6:205]-[#6:206](-[#8:208])=[#8:207])=[#8:201])-[#6:196]-[#6:197](-[#6:199])-[#6:198])=[#8:193])-[#6:187]-[#6:188]-[#6:189](-[#8:191])=[#8:190])=[#8:184])-[#6:178]-[#6:179]-[#6:180]-[#6:181]-[#7:182])=[#8:175])\[#6:173])=[#8:170])-[#6:164]-[#6:165]-[#6:166](-[#8:168])=[#8:167])=[#8:161])-[#7:6]-[#6:7](/[#6@:9](-[#6:157](-[#6:159])-[#6:158])-[#7:10]-[#6:11](\[#6@@:13](-[#7:19]-[#6:20](/[#6@@:22](-[#7:27]-[#6:28](\[#6@@:30](-[#7:35]-[#6:36](/[#6@@:38](-[#7:44]-[#6:45](\[#6@:47](-[#6:154](-[#6:156])-[#6:155])-[#7:48]-[#6:49](/[#6@@:51](-[#7:56]-[#6:57](\[#6@@:59](-[#7:65]-[#6:66](/[#6@@:68](-[#7:74]-[#6:75](-[#6@@:77](-[#7:79]-[#6:80](/[#6@@:82](-[#7:88]-[#6:89](\[#6@:91](-[#6@:151](-[#8:153])/[#6:152])-[#7:92]-[#6:93](/[#6@@:95](-[#7:101]-[#6:102](\[#6@@:104](-[#7:110]-[#6:111](/[#6@:113](-[#6:148](-[#6:150])-[#6:149])-[#7:114]-[#6:115](\[#6@@:117](-[#7:123]-[#6:124](/[#6@@:126](-[#7:132]-[#6:133](\[#6@:135](-[#6@:145](-[#8:147])/[#6:146])-[#7:136]-[#6:137](-[#6@:139](-[#6:141]-[#6:142]-[#16:143]-[#6:144])\[#7:140])=[#8:138])=[#8:134])-[#6:127]-[#6:128]-[#6:129]-[#6:130]-[#7:131])=[#8:125])-[#6:118]-[#6:119]-[#6:120](=[#8:122])-[#7:121])=[#8:116])=[#8:112])-[#6:105]-[#6:106]-[#6:107](-[#8:109])=[#8:108])=[#8:103])-[#6:96]-[#6:97]-[#6:98]-[#6:99]-[#7:100])=[#8:94])=[#8:90])-[#6:83]-[#6:84]-[#6:85](-[#8:87])=[#8:86])=[#8:81])\[#6:78])=[#8:76])-[#6:69]-[#6:70]-[#6:71](-[#8:73])=[#8:72])=[#8:67])-[#6:60]-[#6:61]-[#6:62]-[#6:63]-[#7:64])=[#8:58])-[#6:52]-[#6:53](-[#6:55])-[#6:54])=[#8:50])=[#8:46])-[#6:39]-[#6:40]-[#6:41](-[#8:43])=[#8:42])=[#8:37])-[#6:31]-[#6:32](=[#8:34])-[#7:33])=[#8:29])-[#6:23]-[#6:24](-[#6:26])-[#6:25])=[#8:21])-[#6:14]-[#6:15]-[#6:16](-[#8:18])=[#8:17])=[#8:12])=[#8:8])/[#6:4]>>[#6:1]-[#6:2]-[#6@@:3](-[#6@@:5](\[#6:160](-[#7:162]/[#6@:163](-[#6:169](-[#7:171]-[#6@:172](-[#6:174](-[#7:176]/[#6@:177](-[#6:183](-[#7:185]\[#6@:186](-[#6:192](-[#7:194]/[#6@:195](-[#6:200](-[#7:202]\[#6@:203](-[#6:209](-[#7:211]/[#6@@:212](-[#6:344](-[#6:346])-[#6:345])-[#6:213](-[#7:215]-[#6:216]-[#6:217](-[#7:219]/[#6@:220](-[#6:223](-[#7:225]-[#6@:226](-[#6:228](-[#7:230]\[#6@:231](-[#6:239](-[#7:241]\[#6@:242](-[#6:249](-[#7:251]-[#6@:252](-[#6:254](-[#7:256]\[#6@:257](-[#6:265](-[#7:267]/[#6@:268](-[#6:276](-[#7:278]\[#6@:279](-[#6:287](-[#7:289]/[#6@:290](-[#6:295](-[#7:297]\[#6@@:298](-[#6@:341](-[#8:343])\[#6:342])-[#6:299](-[#7:301]/[#6@:302](-[#6:305](-[#7:307]\[#6@:308](-[#6:313](-[#7:315]/[#6@@:316](-[#6@:338](-[#8:340])/[#6:339])-[#6:317](-[#7:319]\[#6@:320](-[#6:326](-[#7:328]/[#6@:329](-[#6:335](-[#8:337])=[#8:336])-[#6:330]-[#6:331]-[#6:332]-[#6:333]-[#7:334])=[#8:327])-[#6:321]-[#6:322]-[#6:323](-[#8:325])=[#8:324])=[#8:318])=[#8:314])-[#6:309]-[#6:310](-[#8:312])=[#8:311])=[#8:306])-[#6:303]-[#8:304])=[#8:300])=[#8:296])-[#6:291]-[#6:292](=[#8:294])-[#7:293])=[#8:288])-[#6:280]-[#6:281]1:[#6:286]:[#6:285]:[#6:284]:[#6:283]:[#6:282]:1-[#8:347])=[#8:277])-[#6:269]-[#6:270]-[#6:271]-[#7:272])=[#8:266])-[#6:258]-[#6:259]1:[#6:264]:[#6:263]:[#6:262]:[#6:261]:[#6:260]:1-[#8:348])=[#8:255])/[#6:253])=[#8:250])-[#6:243]-[#6:244]1:[#7:248]:[#6:247]:[#7:246;h1]:[#6:245]:1)=[#8:240])-[#6:232]-[#6:233]1:[#6:238]:[#6:237]:[#6:236]:[#6:235]:[#6:234]:1)=[#8:229])\[#6:227])=[#8:224])-[#6:221]-[#8:222])=[#8:218])=[#8:214])=[#8:210])-[#6:204]-[#6:205]-[#6:206](-[#8:208])=[#8:207])=[#8:201])-[#6:196]-[#6:197](-[#6:198])-[#6:199])=[#8:193])-[#6:187]-[#6:188]-[#6:189](-[#8:191])=[#8:190])=[#8:184])-[#6:178]-[#6:179]-[#6:180]-[#6:181]-[#7:182])=[#8:175])\[#6:173])=[#8:170])-[#6:164]-[#6:165]-[#6:166](-[#8:168])=[#8:167])=[#8:161])-[#7:6]-[#6:7](/[#6@:9](-[#6:157](-[#6:158])-[#6:159])-[#7:10]-[#6:11](\[#6@@:13](-[#7:19]-[#6:20](/[#6@@:22](-[#7:27]-[#6:28](\[#6@@:30](-[#7:35]-[#6:36](/[#6@@:38](-[#7:44]-[#6:45](\[#6@:47](-[#6:154](-[#6:155])-[#6:156])-[#7:48]-[#6:49](/[#6@@:51](-[#7:56]-[#6:57](\[#6@@:59](-[#7:65]-[#6:66](/[#6@@:68](-[#7:74]-[#6:75](-[#6@@:77](-[#7:79]-[#6:80](/[#6@@:82](-[#7:88]-[#6:89](\[#6@:91](-[#6@:151](-[#8:153])/[#6:152])-[#7:92]-[#6:93](/[#6@@:95](-[#7:101]-[#6:102](\[#6@@:104](-[#7:110]-[#6:111](/[#6@:113](-[#6:148](-[#6:150])-[#6:149])-[#7:114]-[#6:115](\[#6@@:117](-[#7:123]-[#6:124](/[#6@@:126](-[#7:132]-[#6:133](\[#6@:135](-[#6@:145](-[#8:147])/[#6:146])-[#7:136]-[#6:137](-[#6@:139](-[#6:141]-[#6:142]-[#16:143]-[#6:144])\[#7:140])=[#8:138])=[#8:134])-[#6:127]-[#6:128]-[#6:129]-[#6:130]-[#7:131])=[#8:125])-[#6:118]-[#6:119]-[#6:120](=[#8:122])-[#7:121])=[#8:116])=[#8:112])-[#6:105]-[#6:106]-[#6:107](-[#8:109])=[#8:108])=[#8:103])-[#6:96]-[#6:97]-[#6:98]-[#6:99]-[#7:100])=[#8:94])=[#8:90])-[#6:83]-[#6:84]-[#6:85](-[#8:87])=[#8:86])=[#8:81])\[#6:78])=[#8:76])-[#6:69]-[#6:70]-[#6:71](-[#8:73])=[#8:72])=[#8:67])-[#6:60]-[#6:61]-[#6:62]-[#6:63]-[#7:64])=[#8:58])-[#6:52]-[#6:53](-[#6:54])-[#6:55])=[#8:50])=[#8:46])-[#6:39]-[#6:40]-[#6:41](-[#8:43])=[#8:42])=[#8:37])-[#6:31]-[#6:32](=[#8:34])-[#7:33])=[#8:29])-[#6:23]-[#6:24](-[#6:26])-[#6:25])=[#8:21])-[#6:14]-[#6:15]-[#6:16](-[#8:18])=[#8:17])=[#8:12])=[#8:8])/[#6:4]
  evidence: Heterologous expression; doi:10.1021/jacs.5c06044

References: doi:10.1021/jacs.5c06044